Reaction: CO2 + 5-(2'-Formylethyl)-4,6-dihydroxypicolinate <-> 5-(3'-Carboxy-3'-oxopropyl)-4,6-dihydroxypicolinate (SABIO-RK)